MNXR105948: Amino Acid-Polyamine-Organocation (APC)

Reaction: L-isoleucine (MNXM728337) [side 1] + L-ornithine (MNXM741175) [side 2] = L-isoleucine (MNXM728337) [side 2] + L-ornithine (MNXM741175) [side 1]
Mass and charge balanced. Transport between compartments.
EC numbers: 2.A.3.8.15

The same reaction in each source database:
- BiGG r2039 (Amino Acid-Polyamine-Organocation (APC)): Ornithine [cytosol] + L-Isoleucine [extracellular] = L-Isoleucine [cytosol] + Ornithine [extracellular]
- VMH r2039: L-isoleucine [cytosol] + Ornithine [extracellular] => Ornithine [cytosol] + L-isoleucine [extracellular]
